MNXR170629: endoplasmic reticulum Man8GlcNAc2 1,2-alpha-mannosidase

Reaction: N(4)-(alpha-D-Man-(1->2)-alpha-D-Man-(1->2)-alpha-D-Man-(1->3)-[alpha-D-Man-(1->3)-[alpha-D-Man-(1->2)-alpha-D-Man-(1->6)]-alpha-D-Man-(1->6)]-beta-D-Man-(1->4)-beta-D-GlcNAc-(1->4)-beta-D-GlcNAc)-L-asparaginyl-[protein] (N-glucan mannose isomer 8A1,2,3B1,3) + H2O = N(4)-(alpha-D-Man-(1->2)-alpha-D-Man-(1->2)-alpha-D-Man-(1->3)-[alpha-D-Man-(1->3)-[alpha-D-Man-(1->6)]-alpha-D-Man-(1->6)]-beta-D-Man-(1->4)-beta-D-GlcNAc-(1->4)-beta-D-GlcNAc)-L-asparaginyl-[protein] (N-glucan mannose isomer 7A1,2,3B3) + beta-D-mannose
Not balanced or not checked.
EC numbers: 3.2.1.210 (endoplasmic reticulum Man8GlcNAc2 1,2-alpha-mannosidase)

The same reaction in each source database:
- Rhea 56044: N(4)-(alpha-D-Man-(1->2)-alpha-D-Man-(1->2)-alpha-D-Man-(1->3)-[alpha-D-Man-(1->3)-[alpha-D-Man-(1->2)-alpha-D-Man-(1->6)]-alpha-D-Man-(1->6)]-beta-D-Man-(1->4)-beta-D-GlcNAc-(1->4)-beta-D-GlcNAc)-L-asparaginyl-[protein] (N-glucan mannose isomer 8A1,2,3B1,3) + H2O = N(4)-(alpha-D-Man-(1->2)-alpha-D-Man-(1->2)-alpha-D-Man-(1->3)-[alpha-D-Man-(1->3)-[alpha-D-Man-(1->6)]-alpha-D-Man-(1->6)]-beta-D-Man-(1->4)-beta-D-GlcNAc-(1->4)-beta-D-GlcNAc)-L-asparaginyl-[protein] (N-glucan mannose isomer 7A1,2,3B3) + beta-D-mannose
